Pathway figure: Clinical Significance of the Duality of Wnt/Beta-Catenin Signaling in Human Hepatocellular Carcinoma
Paper: Clinical Significance of the Duality of Wnt/β-Catenin Signaling in Human Hepatocellular Carcinoma. Tomoko Aoki, et al. Cancers (Basel). 2022 Jan;14(2):444. PMC8773595, F1
Candidate Homo sapiens genes, from OCR of the figure and alias matching: NDUFA13, CTNNB1, HNF4A, FOXM1, CDH1
Candidate Mus musculus genes, from OCR of the figure and alias matching: Ctnnb1, gs, Gs, Hnf4a, Foxm1, Cdh1

Caption: Wnt/β-catenin canonical pathway interacting with EMT and the TGF-β/IL-6 axis. It is well known that the TGF-β/IL-6 axis regulates EMT, and Wnt/β-catenin has been reported to directly promote EMT. Wnt/β-catenin activation mutations are present in approximately 40% of HCCs, especially in well-to-moderately differentiated HCCs. HNF4α, a target gene of Wnt, suppresses EMT, resulting in a non-aggressive phenotype with less metastasis and invasion. FOXM1, which is regulated by Wnt, promotes EMT and decreases E-cadherin expression, resulting in a poor prognostic phenotype with aggressive metastasis and invasion.
